Pathway: bacillaene biosynthesis
Organism: Bacillus subtilis (strain 168)

Class: Antibiotic biosynthesis

Member: Polyketide biosynthesis acyl-carrier-protein AcpK, gene acpK (BSU17130), UniProt Q7PC63
  Location: Cytoplasm
  Function: Involved in some intermediate steps for the synthesis of the antibiotic polyketide bacillaene which is involved in secondary metabolism.
Member: Probable polyketide biosynthesis zinc-dependent hydrolase PksB, gene pksB (BSU17090), UniProt O34769, EC 3.-.-.-
  Cofactors: Zn(2+)
  Location: Cytoplasm
  Function: Probably involved in some intermediate steps for the synthesis of the antibiotic polyketide bacillaene which is involved in secondary metabolism.
Member: Polyketide biosynthesis malonyl CoA-acyl carrier protein transacylase PksC, gene pksC (BSU17100), UniProt O34825, EC 2.3.1.39
  holo-[ACP] + malonyl-CoA = malonyl-[ACP] + CoA [RHEA:41792] PMID:16757561
  Location: Cytoplasm
Member: Polyketide biosynthesis acyltransferase homolog PksD, gene pksD (BSU17110), UniProt O34877, EC 2.3.1.-
  Location: Cytoplasm
  Function: Probably involved in some intermediate steps for the synthesis of the antibiotic polyketide bacillaene which is involved in secondary metabolism.
Member: Polyketide biosynthesis protein PksE, gene pksE (BSU17120), UniProt O34787, EC 2.3.1.39
  holo-[ACP] + malonyl-CoA = malonyl-[ACP] + CoA [RHEA:41792]
  Location: Cytoplasm
Member: Polyketide biosynthesis malonyl-ACP decarboxylase PksF, gene pksF (BSU17140), UniProt P40804, EC 4.1.1.87
  malonyl-[ACP] + H(+) = acetyl-[ACP] + CO2 [RHEA:24460] PMID:16757561
  Location: Cytoplasm
Member: Polyketide biosynthesis 3-hydroxy-3-methylglutaryl-ACP synthase PksG, gene pksG (BSU17150), UniProt P40830, EC 2.3.3.-
  3-oxobutanoyl-[ACP] + acetyl-[ACP] + H2O = (3S)-hydroxy-3-methylglutaryl-[ACP] + holo-[ACP] + H(+) [RHEA:52936] PMID:16757561
  Location: Cytoplasm
  Function: Involved in some intermediate steps for the synthesis of the antibiotic polyketide bacillaene which is involved in secondary metabolism. It catalyzes the aldol condensation between the acetyl group attached to the acyl-carrier-protein AcpK (Ac-AcpK) and a beta-ketothioester polyketide intermediate linked to one of the consecutive thiolation domains of PksL.
Member: Bacillaene synthase dehydratase PksH, gene pksH (BSU17160), UniProt P40805, EC 4.2.1.-
  Location: Cytoplasm
  Function: Involved in some intermediate steps for the synthesis of the antibiotic polyketide bacillaene which is involved in secondary metabolism (PubMed:17234808). Catalyzes the dehydration of the (S)-3-hydroxy-3-methylglutaryl group tethered to PksL to a 3-methylglutaconyl moiety (PubMed:16757561, PubMed:17234808, PubMed:32948786).
  Evidence for the pathway: experimental (PMID:17234808)
Member: Bacillaene synthase decarboxylase PksI, gene pksI (BSU17170), UniProt P40802, EC 4.-.-.-
  Location: Cytoplasm
  Function: Involved in some intermediate steps for the synthesis of the antibiotic polyketide bacillaene which is involved in secondary metabolism (PubMed:17234808). Catalyzes the decarboxylation of the 3-methylglutaconyl group tethered to PksL to a 3-methylcrotonyl moiety (PubMed:16757561, PubMed:17234808, PubMed:32948786).
  Evidence for the pathway: experimental (PMID:17234808)
Member: Polyketide synthase PksJ, gene pksJ (BSU17180), UniProt P40806
  Cofactors: pantetheine 4'-phosphate
  Location: Cytoplasm
  Function: Involved in some intermediate steps for the synthesis of the antibiotic polyketide bacillaene which is involved in secondary metabolism.
Member: Polyketide synthase PksL, gene pksL (BSU17190), UniProt Q05470
  Cofactors: pantetheine 4'-phosphate
  Location: Cytoplasm
  Function: Involved in some intermediate steps for the synthesis of the antibiotic polyketide bacillaene which is involved in secondary metabolism.
Member: Polyketide synthase PksM, gene pksM (BSU17200), UniProt P40872
  Cofactors: pantetheine 4'-phosphate
  Location: Cytoplasm
  Function: Involved in some intermediate steps for the synthesis of the antibiotic polyketide bacillaene which is involved in secondary metabolism.
Member: Polyketide synthase PksN, gene pksN (BSU17210), UniProt O31782, EC 2.3.1.-
  Cofactors: pantetheine 4'-phosphate
  Location: Cytoplasm
  Function: Involved in some intermediate steps for the synthesis of the antibiotic polyketide bacillaene which is involved in secondary metabolism.
Member: Polyketide synthase PksR, gene pksR (BSU17220), UniProt O31784, EC 2.3.1.-
  Cofactors: pantetheine 4'-phosphate
  Location: Cytoplasm
  Function: Involved in some intermediate steps for the synthesis of the antibiotic polyketide bacillaene which is involved in secondary metabolism.
Member: Polyketide biosynthesis cytochrome P450 PksS, gene pksS (BSU17230), UniProt O31785, EC 1.14.-.-
  Location: Cell membrane; Single-pass membrane protein
  Function: Involved in the metabolism of the antibiotic polyketide bacillaene which is involved in secondary metabolism. The substrate is dihydrobacillaene.
